Curated chemical-gene interactions, Comparative Toxicogenomics Database
Organism: Mus musculus

The compound results in decreased expression of mRNA:
- Als2, Aqr, Atr, Cyba, Ercc2, Ercc6, Fmo2, Gab1, Idh1, Ift172, Nox4, Nudt15, Ppp1r15b, Prdx5, Prdx6, Prdx6b, Scd1, Sod2, Sod3, Srxn1, Txnrd1 (PMID 24865317)

The compound results in increased expression of mRNA:
- Ccs, Ctsb, Gpx1, Gsr, Hbq1a, Kif9, Mb, Ngb, Nxn, Prdx4, Sod1, Ucp3, Vim, Xirp1 (PMID 24865317)
- Hmox1, Mgst1, Nfe2l2, Nqo1 (PMID 25815309)
- Dazl (PMID 39580016)

The compound results in increased expression of protein:
- Hmox1, Nqo1 (PMID 25815309)
- Nfe2l2 (PMID 26187899)

Interactions in context:
- [Cisplatin co-treated with the compound] results in decreased expression of ALS2 mRNA (PMID 24865317)
- [Cisplatin co-treated with the compound] results in increased expression of ALS2 mRNA (PMID 24865317)
- [Cisplatin co-treated with the compound] results in increased expression of APC mRNA (PMID 24865317)
- [Cisplatin co-treated with the compound] results in decreased expression of AQR mRNA (PMID 24865317)
- [Cisplatin co-treated with the compound] results in decreased expression of ATR mRNA (PMID 24865317)
- BCO2 protein affects the metabolism of the compound (PMID 21106934)
- [BCO2 protein affects the metabolism of the compound] which results in increased abundance of 3'-dehydrolutein (PMID 21106934)
- BCO2 protein results in increased metabolism of the compound (PMID 21106934)
- [BCO2 protein results in increased metabolism of the compound] which results in increased chemical synthesis of apocarotenal metabolite (PMID 21106934)
- Cisplatin inhibits the reaction [the compound results in increased expression of CTSB mRNA] (PMID 24865317)
- [Cisplatin co-treated with the compound] results in decreased expression of CYBA mRNA (PMID 24865317)
- the compound inhibits the reaction [titanium dioxide results in decreased expression of DAZL mRNA] (PMID 39580016)
- [Cisplatin co-treated with the compound] results in decreased expression of ERCC2 mRNA (PMID 24865317)
- [Cisplatin co-treated with the compound] results in decreased expression of GAB1 mRNA (PMID 24865317)
- Cisplatin inhibits the reaction [the compound results in increased expression of GPX1 mRNA] (PMID 24865317)
- the compound inhibits the reaction [Lipopolysaccharides results in decreased expression of GPX1 mRNA] (PMID 22040935)
- [the compound co-treated with Cisplatin] results in increased expression of GPX2 mRNA (PMID 24865317)
- [Cisplatin co-treated with the compound] results in decreased expression of GPX3 mRNA (PMID 24865317)
- [Cisplatin co-treated with the compound] results in decreased expression of GSR mRNA (PMID 24865317)
- [Cisplatin co-treated with the compound] results in decreased expression of GSTK1 mRNA (PMID 24865317)
- Arsenic Trioxide promotes the reaction [the compound results in increased expression of HMOX1 mRNA] (PMID 25815309)
- Arsenic Trioxide promotes the reaction [the compound results in increased expression of HMOX1 protein] (PMID 25815309)
- the compound promotes the reaction [Arsenic Trioxide results in increased expression of HMOX1 mRNA] (PMID 25815309, 26187899)
- the compound promotes the reaction [Arsenic Trioxide results in increased expression of HMOX1 protein] (PMID 25815309, 26187899)
- [Cisplatin co-treated with the compound] results in decreased expression of IDH1 mRNA (PMID 24865317)
- [Cisplatin co-treated with the compound] results in decreased expression of IFT172 mRNA (PMID 24865317)
- the compound promotes the reaction [Cisplatin results in decreased expression of KIF9 mRNA] (PMID 24865317)
- Arsenic Trioxide promotes the reaction [the compound results in increased expression of MGST1 mRNA] (PMID 25815309)
- the compound promotes the reaction [Arsenic Trioxide results in increased expression of MGST1 mRNA] (PMID 26187899)
- Arsenic Trioxide promotes the reaction [the compound results in increased expression of NFE2L2 mRNA] (PMID 25815309)
- Arsenic Trioxide promotes the reaction [the compound results in increased expression of NFE2L2 protein] (PMID 25815309)
- the compound promotes the reaction [Arsenic Trioxide results in increased expression of NFE2L2 mRNA] (PMID 26187899)
- the compound promotes the reaction [Arsenic Trioxide results in increased expression of NFE2L2 protein] (PMID 26187899)
- the compound results in increased expression of and affects the localization of NFE2L2 protein (PMID 25815309)
- [Cisplatin co-treated with the compound] results in decreased expression of NOX4 mRNA (PMID 24865317)
- [Cisplatin co-treated with the compound] results in decreased expression of NOXO1 mRNA (PMID 24865317)
- Arsenic Trioxide promotes the reaction [the compound results in increased expression of NQO1 mRNA] (PMID 25815309)
- Arsenic Trioxide promotes the reaction [the compound results in increased expression of NQO1 protein] (PMID 25815309)
- [Cisplatin co-treated with the compound] results in increased expression of NQO1 mRNA (PMID 24865317)
- the compound promotes the reaction [Arsenic Trioxide results in increased expression of NQO1 mRNA] (PMID 26187899)
- the compound promotes the reaction [Arsenic Trioxide results in increased expression of NQO1 protein] (PMID 26187899)
- [Cisplatin co-treated with the compound] results in decreased expression of NUDT15 mRNA (PMID 24865317)
- the compound inhibits the reaction [Cisplatin results in increased expression of NXN mRNA] (PMID 24865317)
- [Cisplatin co-treated with the compound] results in decreased expression of PARK7 mRNA (PMID 24865317)
- [Cisplatin co-treated with the compound] results in decreased expression of PPP1R15B mRNA (PMID 24865317)
- [Cisplatin co-treated with the compound] results in decreased expression of PRDX6 mRNA (PMID 24865317)
- [Cisplatin co-treated with the compound] results in decreased expression of PRDX6B mRNA (PMID 24865317)
- [Cisplatin co-treated with the compound] results in decreased expression of PTGS1 mRNA (PMID 24865317)
- [Cisplatin co-treated with the compound] results in decreased expression of SCD1 mRNA (PMID 24865317)
- the compound inhibits the reaction [Lipopolysaccharides results in decreased expression of SOD1 mRNA] (PMID 22040935)
- [Cisplatin co-treated with the compound] results in decreased expression of SOD2 mRNA (PMID 24865317)
- the compound inhibits the reaction [Lipopolysaccharides results in decreased expression of SOD2 mRNA] (PMID 22040935)
- [Cisplatin co-treated with the compound] results in decreased expression of SOD3 mRNA (PMID 24865317)
- [Cisplatin co-treated with the compound] results in decreased expression of SRXN1 mRNA (PMID 24865317)
- [Cisplatin co-treated with the compound] results in decreased expression of TXNRD1 mRNA (PMID 24865317)

Effects on cell and tissue processes:
- the compound inhibits the reaction [titanium dioxide results in decreased antioxidant activity], in Serum (PMID 39580016)
- the compound inhibits the reaction [tert-Butylhydroperoxide results in increased cell death], in Leukocytes, Cell Line, Tumor (PMID 18653355)
- the compound inhibits the reaction [Arsenic Trioxide affects cell redox homeostasis], in Liver (PMID 25815309)
- the compound inhibits the reaction [[Arsenic Trioxide affects cell redox homeostasis] which results in decreased abundance of Antioxidants], in Liver (PMID 25815309)
- the compound inhibits the reaction [Cisplatin results in increased cellular lipid catabolic process], in Kidney (PMID 24865317)
- the compound inhibits the reaction [titanium dioxide results in decreased cellular metabolic process], in Spermatozoa (PMID 39580016)
- the compound inhibits the reaction [titanium dioxide results in increased DNA catabolic process, endonucleolytic], in Spermatozoa (PMID 39580016)
- the compound inhibits the reaction [Arsenic Trioxide affects glutathione metabolic process], in Liver (PMID 25815309)
- the compound inhibits the reaction [[Arsenic Trioxide affects glutathione metabolic process] which results in decreased abundance of Glutathione], in Liver (PMID 25815309)
- the compound inhibits the reaction [Arsenic Trioxide results in increased lipid catabolic process], in Testis (PMID 26187899)
- the compound inhibits the reaction [Arsenic Trioxide results in increased lipid oxidation], in Liver (PMID 25815309)
- the compound inhibits the reaction [[Arsenic Trioxide results in increased lipid oxidation] which results in increased abundance of Malondialdehyde], in Liver (PMID 25815309)
- the compound inhibits the reaction [[titanium dioxide results in increased lipid oxidation] which results in increased abundance of Malondialdehyde], in Serum (PMID 39580016)
- the compound inhibits the reaction [[titanium dioxide affects spermatogenesis] which results in decreased male germ cell proliferation], in Testis, Spermatocytes (PMID 39580016)
- the compound results in decreased membrane lipid catabolic process, in Embryo, Mammalian, Fibroblasts, Cell Line (PMID 1934296)
- the compound inhibits the reaction [Arsenic Trioxide results in increased positive regulation of reactive oxygen species biosynthetic process], in Liver (PMID 25815309)
- the compound results in decreased response to oxidative stress, in Leukocytes, Cell Line, Tumor (PMID 18653355)
- the compound inhibits the reaction [titanium dioxide results in decreased sperm motility], in Epididymis, Spermatozoa (PMID 39580016)
- the compound inhibits the reaction [Arsenic Trioxide results in decreased superoxide dismutase activity], in Testis (PMID 26187899)
- the compound inhibits the reaction [titanium dioxide results in decreased superoxide dismutase activity], in Serum (PMID 39580016)
- the compound inhibits the reaction [[titanium dioxide affects testosterone biosynthetic process] which results in decreased abundance of Testosterone], in Serum (PMID 39580016)

Compound: Lutein (MeSH D014975)
